MNXR155209: Ethanolamine phosphotransferase(C18:2,C18:2)

Reaction: Diacylglycerol(plasmodium,C18:2,C18:2) + CDP-ethanolamine = Phosphatidyl ethanolamine(plasmodium,C18:2,C18:2) + CMP
Not balanced or not checked.
Compounds:
- Diacylglycerol(plasmodium,C18:2,C18:2) (MNXM1092781; biggM:dag_pf_18_2_18_2)
- CDP-ethanolamine (MNXM1103456; chebi:57876), C11H19N4O11P2, charge -1, SMILES NC1=NC(=O)N([C@@H]2O[C@H](COP(=O)([O-])OP(=O)([O-])OCC[NH3+])[C@@H](O)[C@H]2O)C=C1
- Phosphatidyl ethanolamine(plasmodium,C18:2,C18:2) (MNXM1093927; biggM:pe_pf_18_2_18_2)
- CMP (MNXM1103302; chebi:60377), C9H12N3O8P, charge -2, SMILES NC1=NC(=O)N([C@@H]2O[C@H](COP(=O)([O-])[O-])[C@@H](O)[C@H]2O)C=C1

The same reaction in each source database:
- BiGG CEPTE_18_2_18_3 (Ethanolamine phosphotransferase(C18:2,C18:2)): CMP C9H12N3O8P + H+ + Phosphatidyl ethanolamine(plasmodium,C18:2,C18:2) = CDPethanolamine C11H19N4O11P2 + Diacylglycerol(plasmodium,C18:2,C18:2)
